Possible Homo sapiens genes, matched automatically to the figure's text: BOK, ING1, CAT, MRO, MAL

Caption: KEGG enrichment analysis of co-expressed DEGs. A. KEGG enrichment analysis of co-expressed DEGs. B. The bacterial invasion of epithelial cells signaling pathway. C. KEGG enrichment analysis of downregulated co-expressed DEGs. D. The focal adhesion signaling pathway.
Paper: IL-13 alleviates idiopathic pulmonary hypertension by inhibiting the proliferation of pulmonary artery smooth muscle cells and regulating macrophage infiltration. Ruda Wei, et al. Am J Transl Res. 2022;14(7):4573-4590. PMC9360879, F5
Pathway figure: IL-13 alleviates idiopathic pulmonary hypertension by inhibiting the proliferation of pulmonary artery smooth muscle cells and regulating macrophage infiltration
